[Protein]-S-(long-chain-acyl)-L-cysteine
KEGG compound C03371

## Properties
* Formula: C7H9N2O3SR3

## Reactions
* ATP + Long-chain fatty acid + [Protein]-L-cysteine <=> AMP + Diphosphate + [Protein]-S-(long-chain-acyl)-L-cysteine (R01407, EC 6.2.1.19)
* Long-chain aldehyde + [Protein]-L-cysteine + NADP+ <=> [Protein]-S-(long-chain-acyl)-L-cysteine + NADPH + H+ (R10549, EC 1.2.1.50)

## Comment
* Generic compound in reaction hierarchy

## Cross-references
* PubChem: 6206
